A biochemical reaction

[Equation]
N-Substituted aminoacyl-tRNA + H2O <=> N-Substituted amino acid + tRNA

[Compounds]
  H2O (C00001, H2O)
  tRNA (C00066, C10H17O10PR2(C5H8O6PR)n)
  N-Substituted amino acid (C03523, C3H3NO3R2)
  N-Substituted aminoacyl-tRNA (C03880, C13H18NO12PR4(C5H8O6PR)n)

[Substrate-product pairs]
  tRNA / N-Substituted aminoacyl-tRNA (RC00055)
  N-Substituted amino acid / N-Substituted aminoacyl-tRNA (RC00523)

Name of this reaction: aminoacyl-tRNA aminoacylhydrolase
KEGG reaction R04238

[Enzymes]
  peptidyl-tRNA hydrolase (EC 3.1.1.29)

[Cross-references]
  RHEA: 54451
